# HcpR - Chloroflexia

Organism: Chloroflexia
Source: RegPrecise 3
Regulator type: Transcription factor
Regulation mode: activator
Genomes: Chloroflexus aggregans DSM 9485 (4 genes); Roseiflexus sp. RS-1 (2 genes); Roseiflexus castenholzii DSM 13941 (2 genes)
Most common sites: AACTTGCGCCAGCGCAACGA, AAGTTGCGCTAGCGCAACGT, ATCTTGCGCTAGCGCAACGA

Regulated gene orthologs, most conserved first:
- Rcas_3898 (Cytochrome c family protein involved in nitrosative stress): 3 of 3 genomes (Cagg_2669, RoseRS_0596, Rcas_3898)
- Rcas_3899 (hypothetical protein involved in nitrosative stress): 3 of 3 genomes (Cagg_2670, RoseRS_0597, Rcas_3899)

Biological process: Nitrosative stress response
Effector: Nitric oxide
Regulator family: CRP
